WT1
Organism: Homo sapiens
Identifier: P19544
Protein name: Wilms tumor protein

Regulation collected from pathway and interaction resources:
GSK3B (Glycogen synthase kinase-3 beta) inhibits WT1 [PhosphoSite, SIGNOR; PMID 29040381, 33184107]
PAX8 (Paired box protein Pax-8) activates WT1 [SPIKE, Wang; PMID 8861958, 9388203]
PRKACA (cAMP-dependent protein kinase catalytic subunit alpha) inhibits WT1 [HPRD, PhosphoPoint, PhosphoSite, SIGNOR, iPTMnet, phosphoELM; PMID 9366517, 11237525]
AMER1 (APC membrane recruitment protein 1) activates WT1 [SIGNOR; PMID 19416806]
PAWR (PRKC apoptosis WT1 regulator protein) inhibits WT1 [HPRD, Lit-BM-17, SIGNOR; PMID 8943350]
TET2 (Methylcytosine dioxygenase TET2) activates WT1 [IntAct, SIGNOR; PMID 25601757]
TLX1 (T-cell leukemia homeobox protein 1) acts on WT1 [SPIKE; PMID 10822272]
USP9X (Ubiquitin carboxyl-terminal hydrolase 9X) activates WT1 [SIGNOR; PMID 32152317]
Signalling regulators without a cited paper, each activates WT1: DNAJA3, FGFR4, HAT1, STAT1, TGFB1 [Wang]
Signalling regulators without a cited paper, each acts on WT1: PRKX, PRKY [HPRD, PhosphoSite, phosphoELM]
WT1 (Wilms tumor protein) represses transcription of WT1 [ExTRI, FANTOM4, HTRI, HTRIdb, NTNU.Curated, RegNetwork, TRED, DoRothEA confidence A; PMID 10406804, 10452544, 11221883, 11243407, 11299720, 12738801, 14701728, 14988020, 15540161, 15607745, 17119250, 17605874, 17634147, 17956689, 18064385, 18483696, 18708366, 19212333, 20066433, 20237505, 21343363, 21378152, 24534946, 24607494, 7478583, 7791758, 7890725, 8119964, 8530399, 8621487, 8760285, 9178767, 9388203]
GATA1 (Erythroid transcription factor) induces transcription of WT1 [DoRothEA-A, ExTRI, GEREDB, HTRI, HTRIdb, NTNU.Curated, Pavlidis2021, TRRUST, DoRothEA confidence A; PMID 10360378, 12513776, 19212333, 7890725, 8683991, 9259412]
PAX2 (Paired box protein Pax-2) induces transcription of WT1 [DoRothEA-A, ExTRI, GEREDB, NTNU.Curated, RegNetwork, SIGNOR, TRED, TRRUST, DoRothEA confidence A; PMID 16631587, 19342968, 8760285, 9178767, 9916932]
PAX8 (Paired box protein Pax-8) induces transcription of WT1 [DoRothEA-A, ExTRI, FANTOM4, PAZAR, RegNetwork, TFe, TRED, TRRUST, DoRothEA confidence A; PMID 15961562, 8414514, 8861958, 9388203]
EP300 (Histone acetyltransferase p300) induces transcription of WT1 [TRRUST; PMID 15752709, 18064385]
ETV4 (ETS translocation variant 4) induces transcription of WT1 [ExTRI, FANTOM4, NTNU.Curated, RegNetwork, TRED, DoRothEA confidence A; PMID 14988020, 21184241]
MYB (Transcriptional activator Myb) induces transcription of WT1 [ExTRI, GEREDB, JASPAR, RegNetwork, TRED, TRRUST, DoRothEA confidence A; PMID 15752709, 18064385]
NFKB1 (Nuclear factor NF-kappa-B p105 subunit) induces transcription of WT1 [ExTRI, RegNetwork, TRED, TRRUST, DoRothEA confidence A; PMID 11243407, 9572484]
RELA (Transcription factor p65) induces transcription of WT1 [ExTRI, RegNetwork, TRED, TRRUST, DoRothEA confidence A; PMID 11243407, 9572484]
SP1 (Transcription factor Sp1) induces transcription of WT1 [ExTRI, FANTOM4, RegNetwork, TFactS, TRED, TRRD, TRRUST, DoRothEA confidence A; PMID 12683994, 18064385]
CTCF (Transcriptional repressor CTCF) induces transcription of WT1 [ExTRI, PAZAR, TRRUST, DoRothEA confidence A; PMID 24534946]
ETS1 (Protein C-ets-1) induces transcription of WT1 [PAZAR, TRRUST, DoRothEA confidence A; PMID 18064385]
ETV5 (ETS translocation variant 5) induces transcription of WT1 [ExTRI, NTNU.Curated; PMID 21184241]
GATA2 (Endothelial transcription factor GATA-2) induces transcription of WT1 [DoRothEA-A, FANTOM4, HTRI, HTRIdb, PAZAR, Pavlidis2021, TFactS, TRRUST, DoRothEA confidence A; PMID 19212333]
HDAC4 (Histone deacetylase 4) represses transcription of WT1 [TRRUST; PMID 18064385]
HDAC5 (Histone deacetylase 5) represses transcription of WT1 [TRRUST; PMID 18064385]
HOXA10 (Homeobox protein Hox-A10) induces transcription of WT1 [TRRUST, DoRothEA confidence D; PMID 19017365]
IFI16 (Gamma-interferon-inducible protein 16) induces transcription of WT1 [TRRUST; PMID 18231640]
MYC (Myc proto-oncogene protein) induces transcription of WT1 [DoRothEA-A, HTRI, HTRIdb, RegNetwork, TRED, DoRothEA confidence A; PMID 12695333]
NFKB1 complex induces transcription of WT1 [ExTRI, TRRUST; PMID 11243407]
NFKB1+NFKB2 complex induces transcription of WT1 [ExTRI, TRRUST; PMID 11243407]
NFKB1+REL complex induces transcription of WT1 [ExTRI, TRRUST; PMID 11243407]
NFKB1+RELA complex induces transcription of WT1 [ExTRI, TRRUST; PMID 11243407]
NFKB1+RELB complex induces transcription of WT1 [ExTRI, TRRUST; PMID 11243407]
NFKB2 complex induces transcription of WT1 [ExTRI, TRRUST; PMID 11243407]
NFKB2+REL complex induces transcription of WT1 [ExTRI, TRRUST; PMID 11243407]
NFKB2+RELA complex induces transcription of WT1 [ExTRI, TRRUST; PMID 11243407]
NFKB2+RELB complex induces transcription of WT1 [ExTRI, TRRUST; PMID 11243407]
PAX2+TLE4 complex represses transcription of WT1 [SIGNOR; PMID 16631587]
PPARD (Peroxisome proliferator-activated receptor delta) represses transcription of WT1 [ExTRI, NTNU.Curated; PMID 20066433]
REL complex induces transcription of WT1 [ExTRI, TRRUST; PMID 11243407]
RELA complex induces transcription of WT1 [ExTRI, TRRUST; PMID 11243407]
RELA+RELB complex induces transcription of WT1 [ExTRI, TRRUST; PMID 11243407]
RELB complex induces transcription of WT1 [ExTRI, TRRUST; PMID 11243407]
REL+RELA complex induces transcription of WT1 [ExTRI, TRRUST; PMID 11243407]
REL+RELB complex induces transcription of WT1 [ExTRI, TRRUST; PMID 11243407]
TFCP2 (Alpha-globin transcription factor CP2) induces transcription of WT1 [TRRUST, DoRothEA confidence D; PMID 10455131]
Transcription factors without a cited paper, each regulates transcription of WT1: EGR1 [PAZAR, RegNetwork, TRED, DoRothEA confidence A]
hsa-miR-1270 targets the mRNA of WT1 [miRTarBase; PMID 31417281]
hsa-miR-15a-5p targets the mRNA of WT1 [miRecords; PMID 18362358]
hsa-miR-16 targets the mRNA of WT1 [miRecords; PMID 18362358]
Small molecules without a cited paper, each acts on WT1: 30323, 444795, 5284616, 6253 [CancerDrugsDB]
Phosphorylation at Ser63 by GSK3B [PhosphoSite]
Phosphorylation at Ser67 by GSK3B [PhosphoSite]; AKT1 [PhosphoSite]
Phosphorylation at Ser69 by GSK3B [PhosphoSite]
Phosphorylation at Ser208 by GSK3B [SIGNOR; PMID 33184107]
Phosphorylation at Ser365 by PRKACA [PhosphoSite, SIGNOR; PMID 9366517]
Phosphorylation at Ser393 by PRKACA [PhosphoSite, SIGNOR; PMID 9366517]
Binding partners, no direction known: CIAO1 [HPRD, Lit-BM-17; PMID 9556563]; CREBBP [HPRD, SPIKE; PMID 11278547, 16713569]; DVL3 [HINT, IntAct, Lit-BM-17, SPIKE; PMID 27229929, 19447967, 21900206]; FHL2 [HPRD, SPIKE; PMID 12151099, 16713569]; HMBOX1 [HINT, HuRI; PMID 27229929]; KRTAP10-7 [HINT, HuRI; PMID 27229929]; U2AF2 [HPRD, Lit-BM-17, SPIKE; PMID 9784496, 16713569]; UBE2I [HPRD, Lit-BM-17, SPIKE; PMID 8798754, 16713569]; WTAP [HINT, HPRD, HuRI, Lit-BM-17, SPIKE; PMID 11001926, 26071132, 16189514]

Intercellular roles and location: intracellular
SIGNOR pathways: Acute Myeloid Leukemia